naphthalene
Bos taurus, Comparative Toxicogenomics Database, MeSH C031721

Naphthalene metabolite binds to protein:
- P4HB (PMID 22659010)
